A KEGG ortholog group

Pathways
  ABC transporters (map02010)

Functional classification
  KEGG Orthology (KO) > Brite Hierarchies > Protein families: signaling and cellular processes > Transporters
  Transporters > ABC transporters, prokaryotic type > Peptide and nickel transporters > Dipeptide transporter

Name of this ortholog: dipeptide transport system ATP-binding protein
KEGG ortholog K16202
Symbol: dppD

Genes in model organisms
  Bacillus subtilis subsp. subtilis 168: dppD

Cross-references
  COG: COG0444
  TC: 3.A.1.5.2

References
  Mathiopoulos C et al. A Bacillus subtilis dipeptide transport system expressed early during sporulation. Mol Microbiol 5:1903-13 (1991) PMID:1766370
